3-Nitrofluoranthene
KEGG compound C14406

Properties
* Formula: C16H9NO2
* Exact mass: 247.0633
* Mol weight: 247.2482

Cross-references
* CAS: 892-21-7
* PubChem: 17395406
* ChEBI: 34345
* NIKKAJI: J551G
